Pathway figure: Nopal feeding reduces adiposity, intestinal inflammation and shifts the cecal microbiota and metabolism in high-fat fed rats
Paper: Nopal feeding reduces adiposity, intestinal inflammation and shifts the cecal microbiota and metabolism in high-fat fed rats. Sofia Moran-Ramos, et al. PLoS One. 2017;12(2):e0171672. PMC5308786, F10

Caption: Metabolites that are higher in HF + nopal rats are indicated in green, those that are lower are in red, and those not significantly different are highlighted in blue. Metabolites that were not measured are in black.
